SynGO synapse annotation of Psen2
GO-CAM causal activity model. Organism: Mus musculus.
Rationale: 20/3/2018 Pim Note: the annotation for Presenilin-1 and Presenilin-2 is correlational. 1] Presenilin-1/2 are shown to cleave NGL1 in non-neuronal cells, and 2] the truncated NGL1 version is shown to lack synaptogenic activity. I decided that this information together with the data on ADAM10, which is a known 'shedase' for gamma-secretase, is still convincing enough to ward an annotation. Background: This paper shows that NLG1 is proteolytically cleaved in a two step process by the ADAM10 and gamma-secretase protease in sequence. Cleavage by ADAM10 ratains the synaptogenic activity of NLG1, but is needed for gamma-sectretase to complete the job and remove NLG1 activity. Fig.2: "Proteolytic Processing of NLG1 in Presenilin or ADAM Knockout Cells" - "Next we analyzed the metabolism of NLGs in mouse embryonic fibroblasts from Psen1-/-/Psen2-/- double knockout mice (DKO cells), which completely lacks the γ-secretase activity (Herreman et al., 2000). Accumulation of NLG-CTFs was observed upon the overexpression of hemagglutinin (HA)-tagged NLGs in DKO cells (Figure 2A). However, the levels of the accumulated NLG-CTFs were significantly reduced by the coexpression of human PS1, indicating that γ-secretase activity is responsible for the processing of NLG-CTFs" - "To test whether ADAM10 is involved in the processing of NLGs, we overexpressed HA-tagged NLG1 or NLG2 in murine embryonic fibroblasts (MEFs) obtained from ADAM10 knockout (Adam10-/-) or heterozygous (Adam10+/-) mice (Figure 2B) (Hartmann et al., 2002). In Adam10-/- MEF, the generation of sNLG1 was significantly reduced. In contrast, no change in NLG1 processing was observed in MEFs obtained from knockout mice of other ADAMs (i.e., Adam8-/-, Adam17-/-, Adam19-/-, Adam9-/-;Adam12-/-;Adam15-/- [TKO]) " Fig.3: "Pharmacological and Genetic Analyses of NLG1 Shedding in Neurons - "To further examine the role of ADAM10 in the processing of endogenous NLG1, we treated rat primary neurons obtained from E18 pups with INCB3619, a known ADAM10/17 inhibitor (Witters et al., 2008). INCB3619 abolished the secretion of sNLG1 in a similar manner to that of sAPPα, the latter being generated by ADAM10 (IC50: 1.6 μM) " - "Moreover, overexpression of ADAM10 in mouse primary neurons increased the production of sNLG1 (Figure S2B). Lastly, to demonstrate the physiological significance of ADAM10 in NLG1 processing in vivo, we incubated the brain microsome from postnatal day (P) 18 neuron-specific conditional ADAM10 knockout mice (Adam10flox/flox; CamKII-Cre) (Figure 3I). Notably, the levels of NLG1-FL were increased in the microsome fractions from brains of Adam10 conditional knockout mice, whereas sNLG1 production was significantly decreased (Figures 3J and 3K). Taken together, we concluded that the major physiological sheddase of NLG1 in brain is ADAM10." Fig.5: "Activity-Dependent Shedding of NLG1 in Primary Neurons" - "To investigate the effect of synaptic activity on NLG1 processing, we treated rat primary neuronal culture at day in vitro (DIV) 11 with a set of compounds. Fifteen minute treatments with glutamate or NMDA significantly increased the sNLG1 level in the conditioned media, which was abolished by addition of NMDA receptor antagonists (i.e., D-AP5 and MK-801)" Fig.8: "Effect of Truncated NLG1 on Spine Formation" - "To analyze the functional impact of NLG1 processing on its spinogenic activity, we overexpressed NLG1 and its derivatives in dentate granule cells of the organotypic hippocampal slice culture obtained from P6 rat, in which local-circuit synaptic interactions are preserved. Overexpression of NLG1-FL significantly increased the spine density at the apical dendrites of granule cells. " - "Unexpectedly, NLG1-ΔE increased the spine density at a similar level to NLG1-FL, suggesting that the NLG1-CTF lacking the ectodomain retains the spinogenic effect. However, NLG1-ICD failed to increase the spine density. Thus, the function of membrane-tethered form of NLG1-ICD (aka, NLG1-ΔE or NLG1-CTF) was abolished by liberation from the membrane by the γ-secretase cleavage and subsequent degradation. Finally, to directly test whether NLG1 shedding modulates the spinogenic function, we analyzed the dendritic spines of transfected rat hippocampal primary neurons obtained from E18 pups (Figure 8C). We transfected wild-type or PKQQ/AAAA mutant NLG1 together with green fluorescent protein (GFP) into primary neurons at DIV6 and fixed them at DIV20. The numbers of spines in neurons expressing wild-type NLG1 showed an increased trend compared to those in mock-transfected neurons, but not with a statistical significance. However, the spine density was significantly increased in neurons transfected with the mutant NLG1 (Figure 8D), suggesting that cleavage-deficient mutation enhanced the NLG1 function in primary neurons.". Experimental description: - "Hippocampal slice cultures were prepared from P6 rats as previously described..." - "Transfection of mutant NLG1 in rat hippocampal primary neurons were performed ..." - "SV40-transformed mouse embryonic fibroblast (MEF) derived from wild-type (wt) or PSen1-/- PSen2-/- (DKO) littermates..." - Species of over-expressed ADAM10 is not stated in the publication.

Annotated activities:
1. activity of Psen2 [PMID 23083742]
   part of: regulation of postsynapse organization (occurs in glutamatergic synapse (part of hippocampal formation)) [PMID 23083742]

Gene products: Psen2